DISP3: pathway-derived functional interactions
Reactome functional interaction network. Organism: Homo sapiens.

- DISP3 is acted on by [expression control] REST.